Pathway figure: Regulatory network of Katanin protein
Paper: Models, Regulations, and Functions of Microtubule Severing by Katanin. Debasish Kumar Ghosh, et al. ISRN Mol Biol. 2012;2012:596289. PMC4890891, Figure 3
Automatic matches of the figure's words to Homo sapiens gene names (unchecked): CUL3, NEDD8, SKP1, LECT2, DYRK2

Caption: Regulatory network of Katanin protein. Major regulations of Katanin involve cell and stage specific polyubiquitination-mediated proteasomal degradation and covalent chemical modifications (like phosphorylation) at specific aminoacid residues. Different proteins interact with Katanin and direct its activation or inactivation in specific pathway. Katanin interacting proteins cause specific localization of Katanin to specific cellular regions or mark them for modifications and/or degradation.
